T-box(Phe) regulon
Clostridium nexile DSM 1787, RegPrecise 3

Biological process: Amino acid metabolism
Effector: Phe-tRNA
Regulator family: RF00230
Regulog: T-box(Phe) - Clostridiaceae
Regulator type: RNA regulatory element
Size: 2 genes in 1 operons
Method: comparative genomics reconstruction; positions are relative to the first gene's start codon

Regulated operons:
Operon pheS-pheT
  Element: CAAAAAGGCATGGAA... at -283 (score 110.8)
  pheS (CLONEX_03195): Phenylalanyl-tRNA synthetase alpha chain (EC 6.1.1.20)
  pheT (CLONEX_03194): Phenylalanyl-tRNA synthetase beta chain (EC 6.1.1.20)
